SynGO synapse annotation of Cacng4
GO-CAM causal activity model. Organism: Mus musculus.
Rationale: TARP γ-4 modulates the decay of synaptic AMPAR currents. Fig. 7: Overexpression of stargazin (stg, TARP γ-2) or TARP γ-4 in cultured cerebellar granule cells from stg mutant (stg/stg) mice restored AMPAR-mediated synaptic responses. The amplitude and frequency of mEPSCs in stg/stg cells transfected with TARP γ-4 were ~50% of WT. The decay of mEPSCs and weighted decay constants were slower in TARP γ-4 expressing neurons compared to TARP γ-2 or WT cells. The differential slowing of the decay of mEPSCs by TARP γ-4 in neurons was similar to its effect on slowing of deactivation decays for GluR1 channels in heterologous cells, "demonstrating that the isoform-specific modulation of gating kinetics characterized here is relevant to synaptic transmission in neurons.". Experimental description: From "EXPERIMENTAL PROCEDURES" Studies on Recombinant Channels: tsA201 cells were maintained and transfected as previously described (Robert and Howe, 2003). All GluR plasmids used were flip splice variants. Both Q and R variants of GluR2 were used as indicated. Individual GluR and TARP clones were cotransfected at ratios of 1:2 to 1:5. In the GluR1-GluR2 coexpression experiments, the flip version of GluR2- R was employed, and equal amounts of the two GluR plasmids were transfected.... Synaptic Currents in Transfected Cerebellar Granule Cells: Stargazer mice were obtained from Jackson Laboratory...Heterozygous male and female mice were mated to obtain wild-type and homozygous stargazer mice. Cerebellar granule cell cultures were prepared from postnatal day 7 (P7) wild-type and homozygous stargazer mice as described (Losi et al., 2003).
Gene products: Cacng4

Annotated activities:
1. activity of Cacng4 [PMID 17880893]
   part of: obsolete regulation of postsynaptic neurotransmitter receptor activity (occurs in glutamatergic synapse (part of cerebellum)) [PMID 17880893]